Organism: Prochlorococcus marinus (strain MIT 9301)

Sub-pathway: dimethylallyl diphosphate from (2E)-4-hydroxy-3-methylbutenyl diphosphate
Step 1 of 1: 4-hydroxy-3-methylbut-2-enyl diphosphate reductase, gene ispH (P9301_02871), UniProt A3PAY5, EC 1.17.7.4
  isopentenyl diphosphate + 2 oxidized [2Fe-2S]-[ferredoxin] + H2O = (2E)-4-hydroxy-3-methylbut-2-enyl diphosphate + 2 reduced [2Fe-2S]-[ferredoxin] + 2 H(+) [RHEA:24488]
  dimethylallyl diphosphate + 2 oxidized [2Fe-2S]-[ferredoxin] + H2O = (2E)-4-hydroxy-3-methylbut-2-enyl diphosphate + 2 reduced [2Fe-2S]-[ferredoxin] + 2 H(+) [RHEA:24825]
  Cofactors: [4Fe-4S] cluster
  Function: Catalyzes the conversion of 1-hydroxy-2-methyl-2-(E)-butenyl 4-diphosphate (HMBPP) into a mixture of isopentenyl diphosphate (IPP) and dimethylallyl diphosphate (DMAPP). Acts in the terminal step of the DOXP/MEP pathway for isoprenoid precursor biosynthesis.
  Evidence for the pathway: by sequence model

Pathway: dimethylallyl diphosphate biosynthesis (isoprenoid biosynthesis) in Prochlorococcus marinus (strain MIT 9301).
